Pathway figure: Main metabolic pathways of W
Paper: Three Major Deficiency Diseases Harming Mankind (Protein, Retinoid, Iron) Operate Under Tryptophan Dependency. Yves Ingenbleek, et al. Nutrients. 2025 Aug;17(15). PMC12348287, F1

Caption: Schematic representation of the main metabolic pathways of W. L-W is a natural EAA found in human and animal tissues. Dietary L-W is absorbed by the intestinal mucosa and circulates in the bloodstream mainly bound and transported by ALB with minor values remaining in free form. Three main W pathways are identified: ❶ Quantitatively, the Kyn pathway is endowed with the largest representation under the control of several rate-limiting enzymes (indoleamine-2,3-dioxygenase, W-2,3-dioxygenase, kyn-3-monooxygenase and W-hydroxylase). Most Kyn derivatives may cross the BBB and control brain function, degeneration and apoptosis. The conversion of 3-HAA to the neurotoxic QA is implicated in deterioration of cognitive functioning and Alzheimer’s disease. ❷ W may be converted into 5-HTP and further into 5-OH-tryptamine (serotonine) that take place in both the gut and the brain and is stored in the platelets, being involved in vasoconstrictive processes and stimulation of smooth muscular cells. Functioning of serotonine is depending on a large set of cellular receptors operating in many organs, including in cerebral tissues where it may be converted to melatonin in the pineal gland, assuming the regulation of circadian rhythms (sleep-wakefulness and light-dark cycles). ❸ The intestinal flora metabolizes W to indole and derivatives, including skatole and tryptamine. The roles played by these derivatives is the maintenance of intestinal immune homeostasis and preservation of microbiota
